Pyruvate fermentation to lactate in Clostridium botulinum (strain Langeland / NCTC 10281 / Type F)

Class: Fermentation

Sub-pathway: (S)-lactate from pyruvate
Step 1 of 1: L-lactate dehydrogenase, gene ldh (CLI_1599), UniProt A7GDK3, EC 1.1.1.27
  (S)-lactate + NAD(+) = pyruvate + NADH + H(+) [RHEA:23444]
  Location: Cytoplasm
  Function: Catalyzes the conversion of lactate to pyruvate.
  Evidence for the pathway: by sequence model
